Il2: innate immunity interactions
Curated in InnateDB. Organism: Mus musculus.

- NFAT5 directly interacts with Il2 promoter (direct interaction; Il2 DNA). electrophoretic mobility shift assay, PMID 11485737
- NFATC2 directly interacts with Il2 promoter (direct interaction; Il2 DNA). electrophoretic mobility shift assay, PMID 11485737
- Nfatc1 physically associates with Il2 promoter (physical association; Il2 DNA). chromatin immunoprecipitation assay, B cell, spleen, PMID 17513763
- Nfatc2 physically associates with Il2 intron (physical association; Il2 DNA). chromatin immunoprecipitation assay, B cell, spleen, PMID 17513763
- Nfatc3 physically associates with Il2 promoter (physical association; Il2 DNA). chromatin immunoprecipitation assay, B cell, spleen, PMID 17513763
- Rela physically associates with Il2 promoter (physical association; Il2 DNA). chromatin immunoprecipitation assay, T cell, spleen, PMID 23578476